Text mining of the figure suggests these Homo sapiens genes: LCK, REL, MAPK12, AN, FOS, JUN

Caption: Analysis of a protein interaction network in the context of the T-cell pathway. Proteins and interactions dynamically extracted from the HPRD database (small fonts scattered between the protein icons in the pathway view) are integrated directly into an imported image of a canonical signaling pathway. Heatmaps representing quantitative data from multiple experiments appear on the right and are used to drive analysis. Focus+Context is implemented as a semitransparent plane hovering over the global image and allows researchers to navigate through complex networks in a one-level-at-a-time mode.
Paper: Visual integration of quantitative proteomic data, pathways and protein interactions. Radu Jianu, et al. IEEE Trans Vis Comput Graph. ;16(4):609-620. PMC2872116, F1
Pathway figure: Analysis of a protein interaction network in the context of the T-cell pathway
